Automatic matches of the figure's words to Homo sapiens gene names (unchecked): ALDOC, TH, AN

Caption: iMPAQT-determined changes in the abundance of enzymes. The size of each pink circle represents the abundance of the indicated enzyme. Grey circle means the abundance of the enzyme is either not detectable or not measured. The fold change is Positive vs Negative. (a) Pyrimidine synthesis pathway. (b) Purine synthesis pathway. (c) TCA cycle. (d) Serine synthesis pathway.
Paper: Metabolic remodeling of pyrimidine synthesis pathway and serine synthesis pathway in human glioblastoma. Akira Nakamizo, et al. Sci Rep. 2022;12:16277. PMC9522918, F4
Pathway figure: Metabolic remodeling of pyrimidine synthesis pathway and serine synthesis pathway in human glioblastoma
